phosphoenolpyruvate mutase
Rhea reaction RHEA:17013

Enzyme classification: EC 5.4.2.9, phosphoenolpyruvate mutase
Equation: phosphoenolpyruvate + H(+) = 3-phosphonopyruvate
Participants:
- phosphoenolpyruvate [phosphonatoenolpyruvate]: CHEBI:58702; formula C3H2O6P, charge -3; SMILES C=C(OP(=O)([O-])[O-])C(=O)[O-]
- H(+) [hydron]: CHEBI:15378; formula H, charge 1; SMILES [H+]
- 3-phosphonopyruvate [3-phosphonatopyruvate(2−)]: CHEBI:71402; formula C3H3O6P, charge -2; SMILES O=C([O-])C(=O)CP(=O)([O-])O
Reaction SMILES (left to right): C=C(OP(=O)([O-])[O-])C(=O)[O-].[H+]>>O=C([O-])C(=O)CP(=O)([O-])O
Status: approved, chemically balanced.
Gene Ontology function: GO:0050188 phosphoenolpyruvate mutase activity
Cross-references: M-CSA M0271; MetaCyc PHOSPHOENOLPYRUVATE-MUTASE-RXN; KEGG R00661

Enzymes curated in Swiss-Prot (6 proteins, 6 organisms):
- Streptomyces rubellomurinus (strain ATCC 31215): frbD, Phosphoenolpyruvate phosphomutase (Q0ZQ45; physiological direction left-to-right; experimental; PMID:18721747)
- Streptomyces wedmorensis: fom1, Fosfomycin biosynthesis bifunctional protein Fom1 (P96074; physiological direction left-to-right; experimental; PMID:28727444)
- Mytilus edulis (Blue mussel): Phosphoenolpyruvate phosphomutase (P56839)
- Streptomyces hygroscopicus: bcpB, Phosphoenolpyruvate phosphomutase (P29247)
- Streptomyces viridochromogenes (strain DSM 40736 / JCM 4977 / BCRC 1201 / Tue 494): ppm, Phosphoenolpyruvate phosphomutase (O86937)
- Tetrahymena pyriformis: PEPM, Phosphoenolpyruvate phosphomutase (P33182)

Literature: PMID:2121271, PMID:10571990, PMID:10378273, PMID:12162742, PMID:8180189
